Relations of Homo sapiens HLA-V in Comparative Toxicogenomics Database, through Pathway Commons

HLA-V is affected by all-trans-retinoic acid [PMID 33167477]; cadmium atom [PMID 35301059]; ivermectin [PMID 32959892]; sodium arsenite [PMID 34032870].